MIR3936 (Homo sapiens): relations recorded in Comparative Toxicogenomics Database

MIR3936 is affected by 17beta-estradiol [PMID 31614463]; cisplatin [PMID 27392435]; decabromodiphenyl ether [PMID 34166751]; sodium arsenite [PMID 34032870].